A compound

Properties
* Formula: C10H14O3
* Exact mass: 182.0943
* Mol weight: 182.22

This compound is 3,4,5-Trimethoxytoluene.
KEGG compound C17822

Cross-references
* CAS: 6443-69-2
* PubChem: 96024120
* ChEBI: 81354
* NIKKAJI: J32.101J
